MNXR110848: 3beta-hydroxy-4beta-methyl-5alpha-cholest-7-ene-4alpha-carboxylate:NADP+ 3-oxidoreductase (decarboxylating)

Reaction: CO2 + 4alpha-methyl-5alpha-cholest-7-en-3-one + NADPH = NADP(+) + 4alpha-carboxy-4beta-methyl-5alpha-cholest-7-ene-3beta-ol
Mass and charge balanced.
EC numbers: 1.1.1.170 (3beta-hydroxysteroid-4alpha-carboxylate 3-dehydrogenase (decarboxylating))

The same reaction in each source database:
- KEGG R07149 (3beta-hydroxy-4beta-methyl-5alpha-cholest-7-ene-4alpha-carboxylate:NADP+ 3-oxidoreductase (decarboxylating)): 3beta-Hydroxy-4beta-methyl-5alpha-cholest-7-ene-4alpha-carboxylate + NADP+ <=> 4alpha-Methyl-5alpha-cholest-7-en-3-one + CO2 + NADPH + H+
- Rhea 20673: 4alpha-carboxy-4beta-methyl-5alpha-cholest-7-ene-3beta-ol + NADP(+) = 4alpha-methyl-5alpha-cholest-7-en-3-one + CO2 + NADPH
- ModelSEED rxn04947 (3beta-hydroxy-4beta-methyl-5alpha-cholest-7-ene-4alpha-carboxylate:NADP+ 3-oxidoreductase (decarboxylating); 3beta-hydroxy-4beta-methyl-5alpha-cholest-7-ene-4alpha-; 3beta-hydroxy-4beta-methyl-5alpha-cholest-7-ene-4alpha-carboxylate:NAD(P)+ 3-oxidoreductase (decarboxylating); 3beta-hydroxy-4beta-methylcholestenecarboxylate 3-dehydrogenase (decarboxylating); 3beta-hydroxy-4beta-methylcholestenoate dehydrogenase; R07149; carboxylate:NADP+ 3-oxidoreductase (decarboxylating); sterol 4alpha-carboxylic decarboxylase; sterol-4alpha-carboxylate 3-dehydrogenase (decarboxylating)): NADP + 3beta-Hydroxy-4beta-methyl-5alpha-cholest-7-ene-4alpha-carboxylate = NADPH + CO2 + 4alpha-Methyl-5alpha-cholest-7-en-3-one
